Organism: Pseudomonas entomophila (strain DSM 28517 / CCUG 61470 / CECT 7985 / L48)

Member: Acyl carrier protein, gene acpP (PSEEN1620), UniProt Q1ICY6
  Location: Cytoplasm
  Function: Carrier of the growing fatty acid chain in fatty acid biosynthesis.
  Evidence for the pathway: by sequence model
Member: 3-hydroxydecanoyl-[acyl-carrier-protein] dehydratase, gene fabA (PSEEN3622), UniProt Q1I7M6, EC 4.2.1.59, 5.3.3.14
  a (3R)-hydroxyacyl-[ACP] = a (2E)-enoyl-[ACP] + H2O [RHEA:13097]
  (3R)-hydroxydecanoyl-[ACP] = (2E)-decenoyl-[ACP] + H2O [RHEA:41860]
  (2E)-decenoyl-[ACP] = (3Z)-decenoyl-[ACP] [RHEA:23568]
  Location: Cytoplasm
  Function: Necessary for the introduction of cis unsaturation into fatty acids. Catalyzes the dehydration of (3R)-3-hydroxydecanoyl-ACP to E-(2)-decenoyl-ACP and then its isomerization to Z-(3)-decenoyl-ACP. Can catalyze the dehydratase reaction for beta-hydroxyacyl-ACPs with saturated chain lengths up to 16:0, being most active on intermediate chain length.
  Evidence for the pathway: by sequence model

Pathway: fatty acid biosynthesis (lipid metabolism) in Pseudomonas entomophila (strain DSM 28517 / CCUG 61470 / CECT 7985 / L48).
